Mir135a-2 (MGI:MGI:3618729)
Organism: Mus musculus
Type: Gene Ontology causal activity model

Annotated activities:
- Mir135a-2 acts causally upstream of or within cellular response to leukemia inhibitory factor [PMID 20439489]
- Mir135a-2 acts causally upstream of or within negative regulation of gene expression [PMID 21628588]
- Mir135a-2 acts causally upstream of or within female sex differentiation [PMID 23946534]
- Mir135a-2 acts causally upstream of or within positive regulation of gene expression [PMID 22000014]